Itpr1, inositol 1,4,5-trisphosphate receptor, type 1 (Rattus norvegicus)
============================================================

Lipid-related gene in the LIPID MAPS Proteome Database (LMP012486). Gene ID 25262. UniProt Q5BJS8.

Synonyms: P400; IP3R1; I145TR; InsP3R; InsP3R1;
Map Location: 4q41
Summary: This gene belongs to the Insp3 receptor family. It encodes an intracellular receptor for inositol 1,4,5-trisphosphate. Upon stimulation by inositol 1,4,5-trisphosphate, this receptor mediates calcium release from the endoplasmic reticulum. Alternatively spliced transcript variants encoding distinct isoforms have been found for this gene. [provided by RefSeq, Jul 2012]
KEGG pathways: Alzheimer's disease; Calcium signaling pathway; cGMP-PKG signaling pathway; Cholinergic synapse; Circadian entrainment; Dopaminergic synapse; Estrogen signaling pathway; Gap junction; Gastric acid secretion; Glutamatergic synapse; GnRH signaling pathway; Huntington's disease; Inflammatory mediator regulation of TRP channels; Long-term depression; Long-term potentiation; Oocyte meiosis; Oxytocin signaling pathway; Pancreatic secretion; Phosphatidylinositol signaling system; Platelet activation; Proteoglycans in cancer; Retrograde endocannabinoid signaling; Salivary secretion; Serotonergic synapse; Thyroid hormone synthesis; Vascular smooth muscle contraction
Reactome pathways: Adaptive Immune System; Antigen activates B Cell Receptor (BCR) leading to generation of second messengers; beta-catenin independent WNT signaling; Ca2+ pathway; cGMP effects; DAG and IP3 signaling; DAP12 interactions; DAP12 signaling; Disease; Downstream signaling of activated FGFR; Downstream signal transduction; Effects of PIP2 hydrolysis; EGFR interacts with phospholipase C-gamma; Elevation of cytosolic Ca2+ levels; Fc epsilon receptor (FCERI) signaling; FCERI mediated Ca+2 mobilization; Fcgamma receptor (FCGR) dependent phagocytosis; G alpha (q) signalling events; Gastrin-CREB signalling pathway via PKC and MAPK; Glucagon-like Peptide-1 (GLP1) regulates insulin secretion; GPCR downstream signaling; G-protein mediated events; Hemostasis; Immune System; Innate Immune System; Integration of energy metabolism; Metabolism; NGF signalling via TRKA from the plasma membrane; Nitric oxide stimulates guanylate cyclase; Opioid Signalling; Phospholipase C-mediated cascade; Platelet activation, signaling and aggregation; Platelet calcium homeostasis; Platelet homeostasis; PLC beta mediated events; PLCG1 events in ERBB2 signaling; PLC-gamma1 signalling; Regulation of insulin secretion; Role of phospholipids in phagocytosis; Signaling by EGFR; Signaling by EGFR in Cancer; Signaling by ERBB2; Signaling by FGFR; Signaling by FGFR in disease; Signaling by GPCR; Signaling by PDGF; Signaling by the B Cell Receptor (BCR); Signaling by VEGF; Signaling by Wnt; Signalling by NGF; Signal Transduction; VEGFA-VEGFR2 Pathway; VEGFR2 mediated cell proliferation
GO function: intracellular ligand-gated calcium channel activity (IEA); phosphatidylinositol binding (IEA)
GO process: endoplasmic reticulum calcium ion homeostasis (IEA); intrinsic apoptotic signaling pathway in response to endoplasmic reticulum stress (IEA); post-embryonic development (IEA); release of sequestered calcium ion into cytosol (IEA); response to hypoxia (IEA); voluntary musculoskeletal movement (IEA)
GO component: calcineurin complex (IEA); endoplasmic reticulum membrane (IEA); nuclear inner membrane (IEA); nucleolus (IEA); platelet dense granule membrane (IEA); platelet dense tubular network (IEA); postsynaptic density (IEA); sarcoplasmic reticulum (IEA)
Domains: Ryanodine receptor-related